ADP-L-glycero-beta-D-manno-heptose biosynthesis in Pectobacterium carotovorum subsp. carotovorum (strain PC1)

Class: Nucleotide-sugar biosynthesis

Sub-pathway: ADP-L-glycero-beta-D-manno-heptose from D-glycero-beta-D-manno-heptose 7-phosphate
Step 1 of 4: Bifunctional protein HldE, gene hldE (PC1_3404), UniProt C6DDL3, EC 2.7.1.167, 2.7.7.70
  D-glycero-beta-D-manno-heptose 7-phosphate + ATP = D-glycero-beta-D-manno-heptose 1,7-bisphosphate + ADP + H(+) [RHEA:27473]
  D-glycero-beta-D-manno-heptose 1-phosphate + ATP + H(+) = ADP-D-glycero-beta-D-manno-heptose + diphosphate [RHEA:27465]
  Function: Catalyzes the phosphorylation of D-glycero-D-manno-heptose 7-phosphate at the C-1 position to selectively form D-glycero-beta-D-manno-heptose-1,7-bisphosphate.
  Function: Catalyzes the ADP transfer from ATP to D-glycero-beta-D-manno-heptose 1-phosphate, yielding ADP-D-glycero-beta-D-manno-heptose.
  Evidence for the pathway: by sequence model
Step 3 of 4: Bifunctional protein HldE, gene hldE (PC1_3404), UniProt C6DDL3, EC 2.7.1.167, 2.7.7.70
  D-glycero-beta-D-manno-heptose 7-phosphate + ATP = D-glycero-beta-D-manno-heptose 1,7-bisphosphate + ADP + H(+) [RHEA:27473]
  D-glycero-beta-D-manno-heptose 1-phosphate + ATP + H(+) = ADP-D-glycero-beta-D-manno-heptose + diphosphate [RHEA:27465]
  Function: Catalyzes the phosphorylation of D-glycero-D-manno-heptose 7-phosphate at the C-1 position to selectively form D-glycero-beta-D-manno-heptose-1,7-bisphosphate.
  Function: Catalyzes the ADP transfer from ATP to D-glycero-beta-D-manno-heptose 1-phosphate, yielding ADP-D-glycero-beta-D-manno-heptose.
  Evidence for the pathway: by sequence model
Step 4 of 4: ADP-L-glycero-D-manno-heptose-6-epimerase, gene hldD (PC1_4088), UniProt C6DIA9, EC 5.1.3.20
  ADP-D-glycero-beta-D-manno-heptose = ADP-L-glycero-beta-D-manno-heptose [RHEA:17577]
  Cofactors: NADP(+)
  Evidence for the pathway: by sequence model
